HER2–HER3 heterodimer and HER2 pathway
Crosstalk between HER2 and PD-1/PD-L1 in Breast Cancer: From Clinical Applications to Mathematical Models. Regina Padmanabhan, et al. Cancers (Basel). 2020 Mar;12(3):636. PMC7139939, Figure 2

HER2–HER3 heterodimer and HER2 pathway. The main elements of this pathway are phosphoinositide-3-kinase (PI3K), phosphatase and tensin homolog (PTEN), protein kinase B homolog (AKT(PKB)), glycogen synthesis kinase (GSK), mouse double minute-2 homolog (MDM2), mammalian target of rapamycin complex-1,2 (mTORc1,2), ribosomal protein S6 kinase beta-1 (S6K1), 4E-binding protein-1 (4EBP1), growth factor receptor-bound protein-2 (GRB2), son of sevenless (SOS), retrovirus-associated DNA sequences (RAS), rapidly accelerated fibrosarcoma (RAF), MEK mitogen-activated protein kinase phosphorylates MAPK, P-phosphorylation, human epidermal growth factor receptor (HER) [,].
